Pathway figure: Schematic representation of the proposed role of EP4-mediated signaling under myocardial ischemia
Paper: Prostaglandin E Receptor Subtype 4 Signaling in the Heart: Role in Ischemia/Reperfusion Injury and Cardiac Hypertrophy. Lei Pang, et al. J Diabetes Res. 2016;2016:1324347. PMC4846751, F2
Automatic matches of the figure's words to Homo sapiens gene names (unchecked): PRKAR2B, PRKACA, PRKACB, PRKACG, PRKAR2A, PRKAR1B, PTGER4, STAT3, PRKAR1A

Caption: Schematic representation of the proposed role of EP4-mediated signaling under myocardial ischemia. During cardiac ischemia, increased PGE2 level may be a consequence of increased hypoxia inducible factor- (HIF-) 1α/cyclooxygenase-2 (COX-2) activation. PGE2 may play a beneficial role in cardiac ischemia/reperfusion injury through EP4/cyclic adenosine monophosphate (cAMP)/protein kinase A (PKA) or EP4/signal transducer and activator of transcription 3 (Stat3) signaling pathway. In addition, synthesized PGE2 in cardiomyocytes also diffuses into adjacent infiltrated macrophages or other inflammatory cells, protects the heart from ischemia/reperfusion injury through binding with EP4 receptor, and exerts anti-inflammatory effects.
